SynGO synapse annotation of Kpna2
Organism: Mus musculus
Type: Gene Ontology causal activity model
Rationale: Authors investigate the role of importing alpha 2 using mouse hippocampal cultures that were silenced by using TTX or APV/CNQX. Silencing induced a decreased of nuclear importin alpha 2 immunofluorescence as compared to control cells , which supports the activity-dependent translocation of the protein from the postsynapse to the nucleus. They further showed that this effects relies on NMDA receptor activation by performing a similar experiment in the presence of TTX and simultaneous stimulation with exogenous glutamate, which trigger an increase in nuclear levels of importin alpha 2. Live imaging of overexpressed GFP-importin alpha 2 confirmed that glutamate treatment induces the accumulation of the GFP-tagged protein in the nucleus over time. Moreover, induction of chemical LTP in organotypic slices triggered an enhancement in nuclear levels of importin alpha 1 in the CA1 region of the hippocampus, which suggest that the nuclear import pathway is activated by LTP processes.. Experimental description: From M&M: Whole sera containing rabbit polyclonal antibodies against mouse importin 1 (mSrp1) and importin 2 (mPendulin) were kind gifts from Marion Waterman, UC Irvine, CA. Experiments were performed in primary cultured hippocampal neurons prepared from P0-P1 black 6 mouse or Sprague-Dawley rat pups.

Annotated activities:
1. activity of Kpna2 [cell-based assay, confocal microscopy, immunodetection assay, over expression analysis: PMID 15603742]
   part of: postsynapse to nucleus signaling pathway (occurs in glutamatergic synapse (part of hippocampal formation)) [PMID 15603742]

Gene products: Kpna2